Sart3 (MGI:MGI:1858230)
GO-CAM causal activity model. Organism: Mus musculus.

Annotated activities:
- Sart3 has RNA binding [sequence orthology: PMID 10761712]
- Sart3 acts causally upstream of or within cell morphogenesis [mutant phenotype: PMID 21447833]
- Sart3 acts causally upstream of or within homeostasis of number of cells [mutant phenotype: PMID 21447833]
- Sart3 acts causally upstream of or within hematopoietic stem cell proliferation [mutant phenotype: PMID 21447833]
- Sart3 acts causally upstream of or within regulation of gene expression [sequence orthology: PMID 21447833]
Other statements:
- Sart3 (located in nucleus) [sequence orthology: PMID 10761712]